(13Z)-docos-13-enoyl-CoA (cpd24276) in ModelSEED biochemistry

formula C43H72N7O17P3S, charge -4, mass 1087.0; SMILES CCCCCCCC/C=C\CCCCCCCCCCCC(=O)SCCNC(=O)CCNC(=O)[C@H](O)C(C)(C)COP(=O)([O-])OP(=O)([O-])OC[C@H]1O[C@@H](n2cnc3c(N)ncnc32)[C@H](O)[C@@H]1OP(=O)([O-])[O-]; InChIKey OWGHRDKRIGXBJM-SPZFTOIUSA-J

Synonyms: (13Z)-docosenoyl-CoA; (Z)-13-docosenoyl-CoA; 13Z-docosenoyl-coenzyme A; 13cis-docosenoyl-CoA; 22:1 cis-13; 22:1(n-13); erucoyl-CoA

MetaCyc CPD-14293

Formed in:
- NADPH + H+ + (2E,13Z)-docosadienoyl-CoA => NADP + (13Z)-docos-13-enoyl-CoA (rxn60510)
Consumed in:
- H+ + Malonyl-CoA + (13Z)-docos-13-enoyl-CoA <=> CoA + CO2 + (15Z)-3-oxotetracosenoyl-CoA (rxn60046)
- Cholesterol + (13Z)-docos-13-enoyl-CoA <=> CoA + cholesteryl erucate (rxn60551)